Selenocysteinyl-tRNA(Sec) biosynthesis in Methanococcus vannielii (strain ATCC 35089 / DSM 1224 / JCM 13029 / OCM 148 / SB)

Class: Aminoacyl-tRNA biosynthesis

Sub-pathway: L-seryl-tRNA(Sec) from L-serine and tRNA(Sec)
Step 1 of 1: Type-2 serine--tRNA ligase, gene serS (Mevan_0041), UniProt A6UN84, EC 6.1.1.11
  tRNA(Ser) + L-serine + ATP = L-seryl-tRNA(Ser) + AMP + diphosphate + H(+) [RHEA:12292]
  tRNA(Sec) + L-serine + ATP = L-seryl-tRNA(Sec) + AMP + diphosphate + H(+) [RHEA:42580]
  Cofactors: Zn(2+)
  Location: Cytoplasm
  Function: Catalyzes the attachment of serine to tRNA(Ser). Is also able to aminoacylate tRNA(Sec) with serine, to form the misacylated tRNA L-seryl-tRNA(Sec), which will be further converted into selenocysteinyl-tRNA(Sec).
  Evidence for the pathway: by sequence model
